Schematic illustration showing the mechanism of melatonin(Mel)sensitises shikonin(SHK)-induced cancer cell death
Melatonin sensitises shikonin-induced cancer cell death mediated by oxidative stress via inhibition of the SIRT3/SOD2-AKT pathway. Mengling Li, et al. Redox Biol. 2020 Sep;36:101632. PMC7358455, F9

Text mining of the figure suggests these Homo sapiens genes: ME1, SIRT3, SOD2
